Organism: Deinococcus-Thermus
Source: RegPrecise 3
Regulator type: RNA regulatory element
Genomes: Thermus thermophilus HB27 (4 genes); Thermus aquaticus Y51MC23 (4 genes)

Regulated gene orthologs, most conserved first:
- pyrR (Uracil phosphoribosyltransferase (EC 2.4.2.9) / Pyrimidine operon regulatory protein PyrR): 2 of 2 genomes (TTC0428, TaqDRAFT_4171)
- pyrB (Aspartate carbamoyltransferase (EC 2.1.3.2)): 2 of 2 genomes (TTC0427, TaqDRAFT_4172)
- pyrC (Dihydroorotase (EC 3.5.2.3)): 2 of 2 genomes (TTC0426, TaqDRAFT_4173)

Regulog: PyrR - Deinococcus-Thermus
Biological process: Pyrimidine metabolism
Effector: PyrR
Regulator family: RF00515
